EC 3.4.22.62: caspase-9 (BRENDA) (part 3 of 6)
Reaction: strict requirement for an Asp residue at position P1 and with a marked preference for His at position P2. It has a preferred cleavage sequence of Leu-Gly-His-Asp-/-Xaa

Ki:
- 0.000014 mM for (3S,6S,10aS)-6-(L-alanylamino)-N-(diphenylmethyl)-5-oxodecahydropyrrolo[1,2-a]azocine-3-carboxamide (pH and temperature not specified in the publication); Homo sapiens [Bourguet 2014]
- 0.000048 mM for acetyl-AEVD-CHO (pH 7.5, 25°C); Homo sapiens [Garcia-Calvo 1998]
- 0.00006 mM for (3S,6S,9aS)-6-(L-alanylamino)-N-(diphenylmethyl)-5-oxooctahydro-1H-pyrrolo[1,2-a]azepine-3-carboxamide (pH and temperature not specified in the publication); Homo sapiens [Bourguet 2014]
- 0.00006 mM for acetyl-DEVD-CHO (pH 7.5, 25°C); Homo sapiens [Garcia-Calvo 1998]
- 0.000108 mM for acetyl-IETD-CHO (pH 7.5, 25°C); Homo sapiens [Garcia-Calvo 1998]
- 0.0002 mM for Zn2+ (mutant C272A/C287A, pH 6.5, 37°C); Homo sapiens [Huber 2012b]
- 0.000508 mM for acetyl-WEHD-CHO (pH 7.5, 25°C); Homo sapiens [Garcia-Calvo 1998]
- 0.00058 mM for L-alanyl-L-valyl-L-prolyl-L-isoleucinamide (pH and temperature not specified in the publication); Homo sapiens [Bourguet 2014]
- 0.0007 mM for Zn2+ (mutant C272A, pH 6.5, 37°C); Homo sapiens [Huber 2012b]
- 0.0007 mM for Zn2+ (mutant C287A/C239S, pH 6.5, 37°C); Homo sapiens [Huber 2012b]
- 0.0008 mM for Zn2+ (mutant C287A, pH 6.5, 37°C); Homo sapiens [Huber 2012b]
- 0.0008 mM for Zn2+ (mutant H237A, pH 6.5, 37°C); Homo sapiens [Huber 2012b]
- 0.00097 mM for acetyl-YVAD-CHO (pH 7.5, 25°C); Homo sapiens [Garcia-Calvo 1998]
- 0.0012 mM for Zn2+ (mutant C239S, pH 6.5, 37°C); Homo sapiens [Huber 2012b]
- 0.0015 mM for Zn2+ (mutant C172A, pH 6.5, 37°C); Homo sapiens [Huber 2012b]
- 0.0018 mM for Zn2+ (wild-type enzyme, pH 6.5, 37°C); Homo sapiens [Huber 2012b]
- 0.00233 mM for (3S,6S,8aS)-6-(L-alanylamino)-N-(diphenylmethyl)-5-oxooctahydroindolizine-3-carboxamide (pH and temperature not specified in the publication); Homo sapiens [Bourguet 2014]
- 0.0142 mM for benzyloxycarbonyl-VAE-fluoromethylketone; Homo sapiens [Sadhukhan 2006]
- 0.0171 mM for benzyloxycarbonyl-VAD-fluoromethylketone; Homo sapiens [Sadhukhan 2006]

KM:
- 0.139 mM for procaspase-3 (caspase-9 holoenzyme); Homo sapiens [Yin 2006]
- 0.408 mM for acetyl-VEHD-7-amido-4-methylcoumarin (pH 6.5); Homo sapiens [Garcia-Calvo 1999]
- 0.466 mM for acetyl-LEHD-7-amido-4-trifluoromethyl coumarin (leucine-zipper-linked dimeric caspase-9); Homo sapiens [Yin 2006]
- 0.466 mM for acetyl-LEHD-7-amido-4-trifluoromethylcoumarin (leucine-zipper-linked dimeric caspase-9); Homo sapiens [Yin 2006]
- 0.686 mM for acetyl-LEHD-7-amido-4-trifluoromethyl coumarin (caspase-9 holoenzyme); Homo sapiens [Yin 2006]
- 0.686 mM for acetyl-LEHD-7-amido-4-trifluoromethylcoumarin (caspase-9 holoenzyme); Homo sapiens [Yin 2006]
- 0.78 mM for acetyl-VEHD-7-amido-4-methylcoumarin (pH 7.5); Homo sapiens [Garcia-Calvo 1999]

kcat:
- 0.1 s-1 for acetyl-VEHD-7-amido-4-methylcoumarin (pH 7.5); Homo sapiens [Garcia-Calvo 1999]
- 0.2 s-1 for acetyl-VEHD-7-amido-4-methylcoumarin (pH 6.5); Homo sapiens [Garcia-Calvo 1999]

Specific activity:
- RC-RNase-induced caspase-9/-3-mediated cytotoxicity in undifferentiated and differentiated cells, cell differentiation and adhesion assays, cell proliferation assays, caspase-9/-3-mediated cytotoxicity can be induced in differentiated cells that are pretreated with inhibitors of protein kinase C (PKC) or mitogen activated protein kinase (MEK), caspases-9/-3-mediated cytotoxicity in differentiated cells inhibited by protein kinase C (PKC) and the mitogen activated protein kinase (MEK) signaling pathways; Homo sapiens [Yiang 2008]
- Western blot analysis reveals cordycepin-induced expression of caspase-9, activation of caspase-3 and caspase-7, but not of caspase-8 in a time- and dose-dependent manner, cordycepin-induced apoptosis acts through a caspase-9 and caspase-3 and caspase-7 dependent pathway; Mus musculus [Jen 2009]
- analysis of apoptosome inhibitors, improvement by chemical modifications for better increase of cellular penetration and efficient prevention of cell death, evaluation of cellular apoptosis by flow cytometry, immunohistochemistry, caspase activation assay; Homo sapiens [Mondragon 2008]
- analysis of oocytes from prophase I onwards, inhibition of caspase activity accelerates transition from metaphase I to metaphase II, caspase-9 and caspase-3 detected along the meiotic spindle, similar amounts of cleaved caspases in healthy and fragmented oocytes, caspase inhibition does not prevent doxorubicin-induced apoptosis, cleaved caspases probably dispensable for final oocyte death, potential involvement in the regulation of oocyte maturation; Mus musculus [Arnault 2008]
- apoptotic mechanism of the flavanoid isorhamnetin, isorhamnetin induces mitochondria-dependent caspase activation cascade, caspase inhibitors block isorhamnetin-induced apoptosis, increased cleavage of caspase-9 shown by Western blot analyses of isorhamnetin-treated cells, cytotoxicity assay, TUNEL assay, DNA fragmentation assay, measurement of mitochondrial membrane potential; Mus musculus [Lee 2008]
- atorvastatin induces apoptosis in hepatic stellate cells (HSCs), atorvastatin-mediated apoptosis is blocked by co-application of mevalonic acid and U0126, an activator of the extracellular signal-regulated protein kinase (ERK1/2), increased activity of caspase-9 to 407% and of caspase-3 to 540% in cells treated with atorvastatin, flow cytometry, laser-scanning microscopy, Western blot, electrophoresis mobility shift assay, pathway of apoptosis induced by atorvastatin in hepatic stellate cells (HSCs) summarized; Rattus norvegicus [Aprigliano 2008]
- caspase-9 identified as a substrate of the protein kinase DYRK1A, in vitro translation and immunoprecipitation of FLAG-DYRK1A in absence or presence of kinase inhibitors analyzed, the kinase inhibitor harmine prevents inhibitory phosphorylation of caspase-9 on threonine residue 125, depletion of DYRK1A by RNA silencing inhibits phosphorylation of caspase-9 on Thr125 in cellular assays, co-expression analysis shows interaction between DYRK1A with caspase-9; Homo sapiens [Seifert 2008]
- caspase-9 is responsible for the activation of caspase-3 in differentiating myoblasts, decreased caspase-9 levels due to RNA interference prevents caspase-3 activation and impairs muscle differentiation, release of cytochrome c not observed, novel mechanism of caspase-9 activation during muscle differentiation, apoptotic nuclear morphology assessed by DAPI staining, quantification of muscle-cell differentiation, mitochondrial-membrane depolarisation, cell fractionation, immunoblotting; Mus musculus [Murray 2008]
- contribution of the death receptor and mitochondrial (intrinsic) pathways to apoptosis in follicular lymphoma cells induced by the chimeric mouse-human anti-CD20 antibody rituximab, time course of caspase activation, overexpression of caspase-9 inhibits the rituximab-induced activation of effector proteases (caspase-3, caspase-6 and caspase-7), rituximab-induced release of cytochrome c and collapse of mitochondrial membrane potential regulated by caspase-9; Homo sapiens [Eeva 2009]
- cytotoxiciy of Vibrio vulnificus cytolysin (VVC) analyzed by treatment of cell cultures with recombinant VVC protein (rVVC), recombinant Vibrio vulnificus cytolysin (rVVC) induces apoptosis in a time- and dose-dependent manner, apoptosis induced by recombinant Vibrio vulnificus cytolysin (rVVC) mediated by caspase-9 activation rather than caspase-8 activation; Homo sapiens [Zhao 2009]
- determination of caspase-9 auto-processing in a cell-free system, phosphorylation of caspase-9 analyzed by Western blot, phosphorylation of caspase-9 by casein kinase 2 (CK2) on a serine near the site of caspase-8 cleavage, CK2 modification of Ser348 on caspase-9 lowers the susceptibility of caspase-9 to cleavage but does not affect caspase-9 auto-processing, substitution of Ser348 abolishes phosphorylation but not cleavage, phosphatase inhibitors delay apoptosis induced by tumor necrosis factor (TNF)-alpha, inhibition of kinase activity or loss of the kinase accelerates apoptosis and promotes early caspase-9 activation in response to TNF-alpha, modification of pro-caspase-9 in the vicinity of its processing motif protects the protease from inappropriate activation by other caspases; Mus musculus [McDonnell 2008]
- genotyping of caspase-9 by PCR analysis, control and patient sample genotype frequencies distributed according to Hardy-Weinberg equilibrium, clinical characteristics and genotypes, evaluation of a single nucleotide polymorphism (SNP) in the caspase-9 gene of multiple sclerosis patients from Southern Italy, presence of the G/G genotype identified as a higher risk factor in the analyzed multiple sclerosis (MS) population, differential caspase-9 production related to the severity of multiple sclerosis; Homo sapiens [Andreoli 2009]
- hydrogen peroxide application leads to activation of caspase-9 and apoptosis, promoted interaction between caspase-9 and apoptotic protease-activating factor 1 (APAF-1), thiol-oxidant diamide reveals auto-cleavage of caspase-9 and interaction of caspase-9 and APAF-1, formation of disulfide-linked complexes facilitated, in vitro analysis of a mitochondria-free system, point mutation at C403 of caspase-9 impairs caspase-9 activation induced by H2O2, interaction with APAF-1 diminished by impaired disulfide formation, mutant analysis shows that oxidative modification of caspase-9 contributes to the formation of the apoptosome under oxidative stress; Homo sapiens [Zuo 2009]
- increase in osteoblast apoptosis observed after 24 and 72 h treatment in response to the lowest dose of sodium fluoride (0.5 mg/l), osteoblast apoptosis also increased in response to higher doses, mRNA of caspase-9 increased in response to sodium fluoride treatment (5 mg/l) for 72 h, morphological and histochemical characterization of osteoblasts, cell proliferation and apoptosis assays, quantification of mRNA expression of caspase-3 and caspase-9 by real time PCR; Rattus norvegicus [Yan 2008]
- increased activity of caspase-9 during hypoxia, significant increase in the phophorylation on Ser196 during hypoxia, modification at Ser196 results in alterations of proteolytic cleavage of procaspase-9 and caspase-9 activity; Sus scrofa [Levenbrown 2008]
- knockdown of the cellular-FLICE inhibitory protein (c-FLIP) using small interfering RNA (siRNA) triggers ligand-independent caspase-9-dependent spontaneous apoptosis, proliferation of MCF-7 breast cancer cells decreased; Homo sapiens [Day 2008]
- mechanisms of adenosine-induced apoptosis in human colonic cancer cells, cell viability, DNA laddering, expression analysis of adenosine receptors, overexpression of A2a adenosine receptors, determination of mitochondrial membrane potentials, adenosine disrupts mitochondrial membrane potentials and activates caspase-9 and caspase-3, but not caspase-8; Homo sapiens [Yasuda 2009]
- mechanisms of apoptosis induced by high linear energy transfer (LET) radiation, irradiation with X-rays, C-ion, or Fe-ion beams, apoptosis quantified with Hoechst 33342 staining, activation of caspase-3 analyzed by Western blot and flow cytometry, poly (ADP-ribose) polymerase (PARP) cleavage, caspase-9 inhibitor suppresses caspase-3 activation and induction of apoptosis, high linear energy transfer (LET) radiation enhances apoptosis by activation of caspase-3 through caspase-9, even in the presence of mp53 protein; Homo sapiens [Yamakawa 2008]
- mechanisms of apoptosis induced by ionizing radiation on cell lines with a different status of p53 (TP53 tumor suppressor gene), activity of initial caspases (-8 and -9) analyzed by Western-Blot of whole-cell lysates and mitochondrial fractions, cells lacking the p53 protein show activation of caspase-8 prior to activation of caspase-9, cells harboring the p53 protein show a simultaneous activation of both initial caspases, extrinsic (caspase-8 dependent) and intrinsic (caspase-9 dependent) pathways activated upon exposure ionizing radiation regardless to the status of p53 protein; Homo sapiens [Tichy 2008]
- mechanisms of apoptosis induced in response to marine sponge extracts of Polymastia janeirensis, flow cytometry analysis, assessment of glioma cell viability, dose-dependent increase in ROS production, inhibitor studies to determine whether the extracts activate the extrinsic or intrinsic pathways of apoptosis, marine sponge extracts of Polymastia janeirensis induce oxidative cell death mediated through the caspase-9 pathway; Homo sapiens [Conte da Frota 2008]
- protective effect of the herbal drug Hwanggunchungyitang (HGCYT) against activation of caspase-9 by Cd2+, activity of caspase-9 measured by colorimetric assay and Western Blot analysis; Mus musculus [Kim 2009]
- protective effects of cadmium on apoptosis induced by benzo[a]pyrene-7,8-diol-9,10-epoxide (BPDE), inhibition of BPDE-induced apoptosis by cadmium is associated with downregulation of caspase-9 activation, cadmium-induced inhibition of apoptosis associated with downregulation of caspase-9 activation, 40% and 52% inhibition of apoptosis after pre-treatment of cells with 10 and 20 microM cadmium chloride, respectively; Homo sapiens [Mukherjee 2009]
- protein kinase DYRK1A is a negative regulator of the intrinsic apoptotic pathway in the developing retina, DYRK1A phosphorylates caspase-9 on threonine residue 125, phosphorylation crucial to protect retina cells from apoptotic cell death, dysregulation of the apoptotic response in differentiating neurons with an imbalance effects of DYRK1A gene-dosage participates in the neuropathology of diseases; Mus musculus [Laguna 2008]
- proteomic analysis of caspase-9-associated protein complexes, one-dimensional gel electrophoresis and tandem mass spectrometry, 24 differential caspase-9 interactors identified, assigned to cytoskeletal organization, cell motility, catalytic activity, transcription and apoptosis, galectin-3, swiprosin-1 and the membrane-cytoskeleton linkers ezrin/radixin/moesin identified as novel caspase-9 interactors, co-immunoprecipitation and Western blot to confirm interaction of caspase-9 with identified binding partners; Homo sapiens [Checinska 2009]
- the poly-L-glutamic acid (PGA) derivative PGA-1 is capable of reducing hypoxia-induced apoptosis in primary culture cardiomyocytes; Rattus norvegicus [Mondragon 2008]
- value of an inducible caspase-9-based safety switch to halt an ongoing immune attack, retroviral transduction of T cells, induction and analysis of apoptosis, depletion of transduced T cells determined by flow cytometric analysis of GFP expression, in vivo assessment of the inducible caspase-9 suicide switch, immunohistochemistry, evaluation of this conditional safety switch in clinical trials of adoptive cell therapy; Mus musculus [de Witte 2008]

Function:
- during H2O2-induced apoptosis, caspase 3 is activated directly through caspase 8 and not through the mitochondria-dependent caspase 9 activation; Homo sapiens [Wu 2011]
- modeling of the regulation of caspase-9 activation and activity that arise from the complexity of multi-protein interactions at the apoptosome; Homo sapiens [Wuerstle 2012]
- the caspase family signature histidine active-site H236SQYDCCVVIMLSHG250, the cysteine active-site K290PKLFFIQACGG301 and the caspase 9 characteristic pentapeptide active-site QACGG are located in the p20 domain; Larimichthys crocea [Mu 2010]
- treatment with the NSAID FR122047 promotes apoptosis and caspase activation in MCF-7 cells; Homo sapiens [Jeong 2011]
- evolution (key structural and catalytic features are conserved across the entire family of cysteine-dependent aspartate-specific proteases (caspases)); Homo sapiens [Wuerstle 2012]
- evolution (members of the caspase family can be subdivided into initiator and effector caspases depending on their placement within the cascade of apoptosis signal transduction. Initiator caspases comprise caspase-2, -8, -9 and -10, which are capable of activating downstream caspases (executioners) after cleavage either directly through proteolysis or indirectly via a secondary messenger mechanism); Cyprinus carpio [Gao 2013]
- evolution (multiple sequence alignment and phylogenetic tree show that fish and human caspase 9 are highly evolutionarily conserved); Larimichthys crocea [Mu 2010]
- malfunction (caspase-9 inactivation by specific siRNA restrains the cleavage of Bcl-2 and Bcl-xL, inhibition of caspase-9 also prevents the degradation of Bcl-2 and Bcl-xL); Homo sapiens [Nie 2014]
- malfunction (caspase-9 inhibition induces functional neuroprotection); Rattus norvegicus [Blanch 2014]
- malfunction (inhibition of caspase-9 activity results in unexpected, marked enhancement of cell death, inhibition of caspase-9 blocks the autophagic process by modulating lysosomal pH and acid-dependent cathepsin activities and augments cell death due to blockage of cytoprotective autophagy. Knockdown of caspase-9 expression by specific siRNA causes increased susceptibility to NSAID FR122047-induced cell death); Homo sapiens [Jeong 2011]
- malfunction (introduction of a dominant negative Casp9 inhibits mitochondrial remodeling without affecting the release of cytochrome c); Mus musculus [Brentnall 2013]
- malfunction (loss of caspase-9 results in increased DNA damage and mutation burden after exposure to alkylating agents. Casp9 deficiency results in decreased erythroid and B-cell progenitor abundance and impaired function of hematopoietic stem cells after transplantation. Loss of Casp9 alters hematopoietic progenitor cell frequency); Mus musculus [Lu 2014]
- metabolism (activation of caspase-9 and caspase-3 via proteolytic cleavage is crucial for the regulation of the apoptotic program); Homo sapiens [Bourguet 2014]
- metabolism (caspase-9 regulates Puma and caspase-3 activation in apoptosis in cancer cells); Homo sapiens [Nie 2014]
- metabolism (caspase-9, caspase-3 and caspase-7 have distinct roles during intrinsic apoptosis, which is is a form of programmed cell death that is regulated by the Bcl-2 family and caspase family of proteins. The caspase cascade is responsible for executing cell death following cytochrome c release. Caspase-9 is required for mitochondrial morphological changes and reactive oxygen species production by cleaving and activating Bid into tBid. After activation by caspase-9, caspase-3 inhibits reactive oxygen species production and is required for efficient execution of apoptosis, while effector caspase-7 is required for apoptotic cell detachment); Mus musculus [Brentnall 2013]
- metabolism (of the caspases involved in apoptosis signal transduction, the initiator caspases-2, -8 and -9 are activated at multi-protein activation platforms, and activation is thought to involve homo-dimerisation of the monomeric zymogens. Modeling of caspase-9 signalling dynamics on the apoptosome, overview); Homo sapiens [Wuerstle 2012]
- metabolism (p53 mediates DNA damaging drug-induced apoptosis in IMR32 cells through the caspase-9 pathway, molecular pathway, overview); Homo sapiens [Li 2011]
- physiological function (activation of caspase-9 requires mitochondrial release of cytochrome c to the cytoplasm during apoptosis); Homo sapiens [Li 2011]
- physiological function (caspase-3 activation is induced by caspase-9); Homo sapiens [Bourguet 2014]
- physiological function (caspase-9 induces feedback apoptosis of the mitochondrion by the cleavage of antiapoptotic Bcl-2 and Bcl-xL. Caspase-9 mediates Puma activation in protein kinase inhibitor 7-hydroxystaurosporine UCN-01-induced apoptosis, UCN-01 triggers Puma-induced mitochondrial apoptosis pathway, p53-independent Puma induction is pivotal for the anticancer effects of UCN-01. Caspase-9 enhances Puma activation by cleaving Bcl-2 and Bcl-xL independent of caspase-3. Caspase-9 also directly activates caspase-3 and apoptosis); Homo sapiens [Nie 2014]
- physiological function (caspase-9 is an upstream or initiator caspase that is regulated differently from all other caspases, as interaction with natural inhibitor XIAP-BIR3 occurs at the dimer interface maintaining caspase-9 in an inactive monomeric state); Homo sapiens [Huber 2012a]
- physiological function (caspase-9 is initiator in the mitochondrial pathway. Cyt-c and dATP bind in the cytoplasm to an adaptor protein named Apaf-1 and promote formation of the multi-protein apoptosome complex that binds the pro-casp-9. Consequently pro-casp-9 oligomerizes within this complex and is activated by it own autocleavage. In addition to its function as initiator of the mitochondrial apoptotic cascade, caspase-9 can acts also as an executer which among other non-apoptotic functions it forms an Sp1-p53 complex that activates the long terminal repeats by binding to an Sp1 recognition site residing in the long terminal repeats. Ectopic casp-9 but not ectopic casp-3 activates the LTR expression and induces the Sp1-p53 complex formation and its binding to the ERR-1 oligonucleotide); Homo sapiens [Abou-Kandil 2011]
- physiological function (caspase-9 is required for mitochondrial morphological changes and reactive oxygen species production by cleaving and activating Bid into tBid, it activates caspase-3 and is necessary to remodel the mitochondria during intrinsic apoptosis); Mus musculus [Brentnall 2013]
- physiological function (caspase-9 is required for normal development of myeloid, lymphoid, and erythroid cells in mice. Role of caspase-9, the initiator caspase of the intrinsic apoptotic cascade, in murine fetal and adult hematopoiesis, overview); Mus musculus [Lu 2014]
- physiological function (caspase-9 is the essential initiator caspase required for apoptosis signalling through the mitochondrial pathway, dynamics of caspase-9 signalling on the apoptosome, detailed overview); Homo sapiens [Wuerstle 2012]
- physiological function (caspase-9 may play an essential role in Cd induced apoptosis); Cyprinus carpio [Gao 2013]
- physiological function (caspase-9 mediates activation of the mitochondrial death pathway, induced by trichothecin and leading to apoptosis of HepG2 cells with diminished expression of antiapoptotic protein Bcl-2 and enhanced expression of proapoptotic protein Bax at mRNA levels, molecular mechanism, overview. The decrement of mitochondrial function results from the overloaded calcium and ROS production); Homo sapiens [Du 2012]
- physiological function (caspase-9 mediates traumatic photoreceptor death, contribution of caspase-9 to photoreceptor death in commotio retinae, overview); Rattus norvegicus [Blanch 2014]
- physiological function (initiator caspases, such as caspase-9, function in recruitment and regulation and are designated as caspase activation and recruitment domains. As an initiator, caspase-9 regulates the upstream stages of the apoptotic caspase cascade, making it a critical control point. Inhibition by zinc has a regulatory function, and its relief is central to both small-molecule and natively induced caspase activation); Homo sapiens [Huber 2012b]
- physiological function (involvement of caspase-9 in autophagy-mediated cell survival pathway); Homo sapiens [Jeong 2011]

References:
[Garcia-Calvo 1998] Garcia-Calvo, M.; Peterson, E.P.; Leiting, B.; Ruel, R.; Nicholson, D.W.; Thornberry, N.A. Inhibition of human caspases by peptide-based and macromolecular inhibitors (1998), J. Biol. Chem., 273, 32608-32613.
[Garcia-Calvo 1999] Garcia-Calvo, M.; Peterson, E.P.; Rasper, D.M.; Vaillancourt, J.P.; Zamboni, R.; Nicholson, D.W.; Thornberry, N.A. Purification and catalytic properties of human caspase family members (1999), Cell Death Differ., 6, 362-369.
[Yin 2006] Yin, Q.; Park, H.H.; Chung, J.Y.; Lin, S.C.; Lo, Y.C.; da Graca, L.S.; Jiang, X.; Wu, H. Caspase-9 holoenzyme is a specific and optimal procaspase-3 processing machine (2006), Mol. Cell, 22, 259-268.
[Sadhukhan 2006] Sadhukhan, R.; Leone, J.W.; Lull, J.; Wang, Z.; Kletzien, R.F.; Heinrikson, R.L.; Tomasselli, A.G. An efficient method to express and refold a truncated human procaspase-9: a caspase with activity toward Glu-X bonds (2006), Protein Expr. Purif., 46, 299-308.
[Eeva 2009] Eeva, J.; Nuutinen, U.; Ropponen, A.; Maettoe, M.; Eray, M.; Pellinen, R.; Wahlfors, J.; Pelkonen, J. The involvement of mitochondria and the caspase-9 activation pathway in rituximab-induced apoptosis in FL cells (2009), Apoptosis, 14, 687-698.
[Yan 2008] Yan, X.; Feng, C.; Chen, Q.; Li, W.; Wang, H.; Lv, L.; Smith, G.W.; Wang, J. Effects of sodium fluoride treatment in vitro on cell proliferation, apoptosis and caspase-3 and caspase-9 mRNA expression by neonatal rat osteoblasts (2008), Arch. Toxicol., 83, 451-458.
[Day 2008] Day, T.W.; Huang, S.; Safa, A.R. c-FLIP knockdown induces ligand-independent DR5-, FADD-, caspase-8-, and caspase-9-dependent apoptosis in breast cancer cells (2008), Biochem. Pharmacol., 76, 1694-1704.
[Kim 2009] Kim, S.J.; Shin, B.G.; Choi, I.Y.; Kim, D.H.; Kim, M.C.; Myung, N.Y.; Moon, P.D.; Lee, J.H.; An, H.J.; Kim, N.H.; Lee, J.Y.; So, H.S.; Park, R.K.; Jeong, H.J.; Um, J.Y.; Kim, H.M.; Hong, S.H. Hwanggunchungyitang prevents cadmium-induced ototoxicity through suppression of the activation of caspase-9 and extracellular signal-related kinase in auditory HEI-OC1 cells (2009), Biol. Pharm. Bull., 32, 213-219.
[Lee 2008] Lee, H.J.; Lee, H.J.; Lee, E.O.; Ko, S.G.; Bae, H.S.; Kim, C.H.; Ahn, K.S.; Lu, J.; Kim, S.H. Mitochondria-cytochrome C-caspase-9 cascade mediates isorhamnetin-induced apoptosis (2008), Cancer Lett., 270, 342-353.
[Yamakawa 2008] Yamakawa, N.; Takahashi, A.; Mori, E.; Imai, Y.; Furusawa, Y.; Ohnishi, K.; Kirita, T.; Ohnishi, T. High LET radiation enhances apoptosis in mutated p53 cancer cells through Caspase-9 activation (2008), Cancer Sci., 99, 1455-1460.
[Zuo 2009] Zuo, Y.; Xiang, B.; Yang, J.; Sun, X.; Wang, Y.; Cang, H.; Yi, J. Oxidative modification of caspase-9 facilitates its activation via disulfide-mediated interaction with APAF-1 (2009), Cell Res., 19, 449-457.
[Laguna 2008] Laguna, A.; Aranda, S.; Barallobre, M.J.; Barhoum, R.; Fernandez, E.; Fotaki, V.; Delabar, J.M.; de la Luna, S.; de la Villa, P.; Arbones, M.L. The protein kinase DYRK1A regulates caspase-9-mediated apoptosis during retina development (2008), Dev. Cell, 15, 841-853.
[Arnault 2008] Arnault, E.; Tosca, L.; Courtot, A.M.; Doussau, M.; Pesty, A.; Finaz, C.; Allemand, I.; Lefevre, B. Caspase-2(L), caspase-9, and caspase-3 during in vitro maturation and fragmentation of the mouse oocyte (2008), Dev. Dyn., 237, 3892-3903.
[Jen 2009] Jen, C.Y.; Lin, C.Y.; Leu, S.F.; Huang, B.M. Cordycepin induced MA-10 mouse Leydig tumor cell apoptosis through caspase-9 pathway (2009), Evid. Based. Complement Alternat. Med., 2009, 1-10.
[Seifert 2008] Seifert, A.; Allan, L.A.; Clarke, P.R. DYRK1A phosphorylates caspase 9 at an inhibitory site and is potently inhibited in human cells by harmine (2008), FEBS J., 275, 6268-6280.
[Yiang 2008] Yiang, G.T.; Yu, Y.L.; Hu, S.C.; Chen, M.H.; Wang, J.J.; Wei, C.W. PKC and MEK pathways inhibit caspase-9/-3-mediated cytotoxicity in differentiated cells (2008), FEBS Lett., 582, 881-885.
[Tichy 2008] Tichy, A.; Zaskodova, D.; Pejchal, J.; Rezacova, M.; Osterreicher, J.; Vavrova, J.; Cerman, J. Gamma irradiation of human leukaemic cells HL-60 and MOLT-4 induces decrease in Mcl-1 and Bid, release of cytochrome c, and activation of caspase-8 and caspase-9 (2008), Int. J. Radiat. Biol., 84, 523-530.
[Conte da Frota 2008] Conte da Frota, M.L.; Braganhol, E.; Delgado Canedo, A.; Klamt, F.; Apel, M.A.; Mothes, B.; Lerner, C.; Oliveira Battastini, A.M.; Henriques, A.T.; Fonseca Moreira, J.C. Extracts of marine sponge Polymastia janeirensis induce oxidative cell death through a caspase-9 apoptotic pathway in human U138MG glioma cell line (2008), Invest. New Drugs, 27, 440-446.
[McDonnell 2008] McDonnell, M.A.; Abedin, M.J.; Melendez, M.; Platikanova, T.N.; Ecklund, J.R.; Ahmed, K.; Kelekar, A. Phosphorylation of murine caspase-9 by the protein kinase casein kinase 2 regulates its cleavage by caspase-8 (2008), J. Biol. Chem., 283, 20149-20158.
[Murray 2008] Murray, T.V.; McMahon, J.M.; Howley, B.A.; Stanley, A.; Ritter, T.; Mohr, A.; Zwacka, R.; Fearnhead, H.O. A non-apoptotic role for caspase-9 in muscle differentiation (2008), J. Cell Sci., 121, 3786-3793.
[Yasuda 2009] Yasuda, Y.; Saito, M.; Yamamura, T.; Yaguchi, T.; Nishizaki, T. Extracellular adenosine induces apoptosis in Caco-2 human colonic cancer cells by activating caspase-9/-3 via A(2a) adenosine receptors (2009), J. Gastroenterol., 44, 56-65.
[de Witte 2008] de Witte, M.A.; Jorritsma, A.; Swart, E.; Straathof, K.C.; de Punder, K.; Haanen, J.B.; Rooney, C.M.; Schumacher, T.N. An inducible caspase 9 safety switch can halt cell therapy-induced autoimmune disease (2008), J. Immunol., 180, 6365-6373.
[Mondragon 2008] Mondragon, L.; Orzaez, M.; Sanclimens, G.; Moure, A.; Arminan, A.; Sepulveda, P.; Messeguer, A.; Vicent, M.J.; Perez-Paya, E. Modulation of cellular apoptosis with apoptotic protease-activating factor 1 (Apaf-1) inhibitors (2008), J. Med. Chem., 51, 521-529.
[Andreoli 2009] Andreoli, V.; Trecroci, F.; La Russa, A.; Valentino, P.; Condino, F.; Latorre, V.; Nistico, R.; Pirritano, D.; Del Giudice, F.; Canino, M.; Cittadella, R.; Quattrone, A. CASP-9: A susceptibility locus for multiple sclerosis in Italy (2009), J. Neuroimmunol., 210, 100-103.
[Checinska 2009] Checinska, A.; Giaccone, G.; Rodriguez, J.A.; Kruyt, F.A.; Jimenez, C.R. Comparative proteomics analysis of caspase-9-protein complexes in untreated and cytochrome c/dATP stimulated lysates of NSCLC cells (2009), J. Proteomics, 72, 575-585.
[Aprigliano 2008] Aprigliano, I.; Dudas, J.; Ramadori, G.; Saile, B. Atorvastatin induces apoptosis by a caspase-9-dependent pathway: an in vitro study on activated rat hepatic stellate cells (2008), Liver Int., 28, 546-557.
[Zhao 2009] Zhao, J.F.; Sun, A.H.; Ruan, P.; Zhao, X.H.; Lu, M.Q.; Yan, J. Vibrio vulnificus cytolysin induces apoptosis in HUVEC, SGC-7901 and SMMC-7721 cells via caspase-9/3-dependent pathway (2009), Microb. Pathog., 46, 194-200.
[Mukherjee 2009] Mukherjee, J.J.; Gupta, S.K.; Kumar, S. Inhibition of benzopyrene-diol-epoxide (BPDE)-induced bax and caspase-9 by cadmium: role of mitogen activated protein kinase (2009), Mutat. Res., 661, 41-46.
[Levenbrown 2008] Levenbrown, Y.; Ashraf, Q.M.; Maounis, N.; Mishra, O.P.; Delivoria-Papadopoulos, M. Phosphorylation of caspase-9 in the cytosolic fraction of the cerebral cortex of newborn piglets following hypoxia (2008), Neurosci. Lett., 447, 96-99.
[Jeong 2011] Jeong, H.S.; Choi, H.Y.; Lee, E.R.; Kim, J.H.; Jeon, K.; Lee, H.J.; Cho, S.G. Involvement of caspase-9 in autophagy-mediated cell survival pathway (2011), Biochim. Biophys. Acta, 1813, 80-90.
[Abou-Kandil 2011] Abou-Kandil, A.; Chamias, R.; Huleihel, M.; Godbey, W.T.; Aboud, M. Role of caspase 9 in activation of HTLV-1 LTR expression by DNA damaging agents (2011), Cell Cycle, 10, 3337-3345.
[Wu 2011] Wu, Y.; Wang, D.; Wang, X.; Wang, Y.; Ren, F.; Chang, D.; Chang, Z.; Jia, B. Caspase 3 is activated through caspase 8 instead of caspase 9 during H2O2-induced apoptosis in HeLa cells (2011), Cell. Physiol. Biochem., 27, 539-546.
[Mu 2010] Mu, Y.; Xiao, X.; Zhang, J.; Ao, J.; Chen, X. Molecular cloning and functional characterization of caspase 9 in large yellow croaker (Pseudosciaena crocea) (2010), Dev. Comp. Immunol., 34, 300-307.
[Li 2011] Li, T.; Cui, Z.B.; Ke, X.X.; Tan, J.; Li, F.F.; Li, T.; Wang, X.W.; Cui, H.J. Essential role for p53 and caspase-9 in DNA damaging drug-induced apoptosis in neuroblastoma IMR32 cells (2011), DNA Cell Biol., 30, 1045-1050.
[Du 2012] Du, R.H.; Cui, J.T.; Wang, T.; Zhang, A.H.; Tan, R.X. Trichothecin induces apoptosis of HepG2 cells via caspase-9 mediated activation of the mitochondrial death pathway (2012), Toxicon, 59, 143-150.
[Gao 2013] Gao, D.; Xu, Z.; Zhang, X.; Wang, H.; Wang, Y.; Min, W. Molecular cloning, immunohistochemical localization, characterization and expression analysis of caspase-9 from the purse red common carp (Cyprinus carpio) exposed to cadmium (2013), Aquat. Toxicol., 142-143, 53-62.
[Bourguet 2014] Bourguet, C.B.; Boulay, P.L.; Claing, A.; Lubell, W.D. Design and synthesis of novel azapeptide activators of apoptosis mediated by caspase-9 in cancer cells (2014), Bioorg. Med. Chem. Lett., 24, 3361-3365.
[Huber 2012a] Huber, K.L.; Ghosh, S.; Hardy, J.A. Inhibition of caspase-9 by stabilized peptides targeting the dimerization interface (2012), Biopolymers, 98, 451-465.
[Lu 2014] Lu, E.P.; McLellan, M.; Ding, L.; Fulton, R.; Mardis, E.R.; Wilson, R.K.; Miller, C.A.; Westervelt, P.; DiPersio, J.F.; Link, D.C.; Walter, M.J.; Ley, T.J.; Graubert, T.A. Caspase-9 is required for normal hematopoietic development and protection from alkylator-induced DNA damage in mice (2014), Blood, 124, 3887-3895.
[Brentnall 2013] Brentnall, M.; Rodriguez-Menocal, L.; De Guevara, R.L.; Cepero, E.; Boise, L.H. Caspase-9, caspase-3 and caspase-7 have distinct roles during intrinsic apoptosis (2013), BMC Cell Biol., 14, 32.
[Nie 2014] Nie, C.; Luo, Y.; Zhao, X.; Luo, N.; Tong, A.; Liu, X.; Yuan, Z.; Wang, C.; Wei, Y. Caspase-9 mediates Puma activation in UCN-01-induced apoptosis (2014), Cell Death Dis., 5, e1495.
[Wuerstle 2012] Wuerstle, M.L.; Laussmann, M.A.; Rehm, M. The central role of initiator caspase-9 in apoptosis signal transduction and the regulation of its activation and activity on the apoptosome (2012), Exp. Cell Res., 318, 1213-1220.
[Blanch 2014] Blanch, R.J.; Ahmed, Z.; Thompson, A.R.; Akpan, N.; Snead, D.R.; Berry, M.; Troy, C.M.; Scott, R.A.; Logan, A. Caspase-9 mediates photoreceptor death after blunt ocular trauma (2014), Invest. Ophthalmol. Vis. Sci., 55, 6350-6357.
[Huber 2012b] Huber, K.L.; Hardy, J.A. Mechanism of zinc-mediated inhibition of caspase-9 (2012), Protein Sci., 21, 1056-1065.